Relations of Homo sapiens sphingomyelin d18:1(1+) in Recon X, through Pathway Commons
The pairs below are inferred automatically from reactions and complexes. Any citations are for those, not for the pair itself.

sphingomyelin d18:1(1+) is produced from 1,2-diacyl-sn-glycero-3-phosphocholine(1+) [PMID 14685263]; N-acylsphingosine [PMID 14685263].
sphingomyelin d18:1(1+) is used to produce N-acylsphingosine [PMID 10823942]; choline phosphate(1-) [PMID 10823942]; sphingosine-1-phosphocholine [PMID 12069827].